GTP cyclohydrolase I precursor (folE2, PA1674)

Organism: Pseudomonas aeruginosa PAO1
Location: Cytoplasmic
General function: queuosine biosynthetic process
Specific function: GTP cyclohydrolase I activity